(R)-3-Hydroxyhexanoyl-[acp] (Homo sapiens): relations recorded in Recon X
Pathway Commons derived these pairs by rule from the database's reactions. Any PMIDs belong to those reactions, and may not test the pair.

(R)-3-Hydroxyhexanoyl-[acp] is produced from 3-Oxohexanoyl-[acp] [PMID 4452359, 6137188, 7567999, 7834997, 8962082, 11750882]; trans-Hex-2-enoyl-[acp] [PMID 7567999].
(R)-3-Hydroxyhexanoyl-[acp] is used to produce 3-Oxohexanoyl-[acp] [PMID 4452359, 6137188, 7567999, 7834997, 8962082, 11750882]; trans-Hex-2-enoyl-[acp] [PMID 7567999].